FXN: innate immunity interactions
Curated in InnateDB. Organism: Homo sapiens.

- TP53 interacts with FXN (physical association; FXN dna). chromatin immunoprecipitation assay, epithelial cell, embryonic kidney cell line, PMID 25158131